The Amino Acid-Polyamine-Organocation (APC) Family (TC 2.A.3)

Transporter Classification Database family. Class 2: Electrochemical Potential-driven Transporters; subclass 2.A: Porters (uniporters, symporters, antiporters). Superfamily: APC Superfamily.

The APC superfamily of transport proteins includes members that function as solute:cation symporters and solute:solute antiporters (Saier, 2000; Wong et al. 2012; Schweikhard and Ziegler 2012). They occur in bacteria, archaea, yeast, fungi, unicellular eukaryotic protists, slime molds, plants and animals (Saier, 2000). They vary in length, being as small as 350 residues and as large as 850 residues. The smaller proteins are generally of prokaryotic origin while the larger ones are of eukaryotic origin. Most of them possess twelve transmembrane α-helical spanners but have a re-entrant loop involving TMSs 2 and 3 (Gasol et al., 2004). Members of one family within the APC superfamily (SGP; TC# 2.A.3.9) are amino acid receptors rather than transporters (Cabrera-Martinez et al., 2003), and are truncated at their C-termini, relative to the transporters, having 10 TMSs (Jack et al., 2000). The eukaryotic members of another family (CAT; TC# 2.A.3.3) and the members of a prokaryotic family (AGT; TC #2.A.3.11) have 14 TMSs (Lorca et al., 2003). The larger eukaryotic and archaeal proteins possess N- and C-terminal hydrophilic extensions. Some animal proteins, for example, those in the LAT family (TC# 2.A.3.8) including ASUR4 (gbY12716) and SPRM1 (gbL25068) associate with a type 1 transmembrane glycoprotein that is essential for insertion or activity of the permease and forms a disulfide bridge with it. These glycoproteins include the CD98 heavy chain protein of Mus musculus (gbU25708) and the orthologous 4F2 cell surface antigen heavy chain of Homo sapiens (spP08195). The latter protein is required for the activity of the cystine/glutamate antiporter (2.A.3.8.5) which maintains cellular redox balance and cysteine/glutathione levels (Sato et al., 2005). They are members of the rBAT family of mammalian proteins (TC #8.A.9). Two APC family members, LAT1 and LAT2 (TC #2.A.3.8.7), transport a neurotoxicant, the methylmercury-L-cysteine complex, by molecular mimicry (Simmons-Willis et al., 2002). Hip1 of S. cerevisiae (TC #2.A.3.1.5) has been implicated in heavy metal transport. Distant constituents of the APC superfamily are the AAAP family (TC# 2.A.18), the ArAAP family (TC# 2.A.42) and the STP family (TC# 2.A.43). Some of these proteins exhibit 11 TMSs. Eukaryotic members of this superfamily have been reviewed by Wipf et al. (2002) and Fischer et al. (1998). Cationic amino acid transporters (CAT; SLC7A1 - 4 and 14) play roles in malignant tumors and immune microenvironment (You et al. 2023). Transporters in the APC superfamily influence ferroptosis which may inhibit bone formation and promote bone absorption through oxidative stress, thus leading to osteoporosis. The study of ferroptosis on osteoblasts and osteoclasts may allow for the diagnosis and treatment of osteoporosis (Cao et al. 2023). Mifepristone protects acetaminophen-induced liver injury through NRF2/GSH/GST mediated ferroptosis suppression (Shi et al. 2024). Recent studies on the potential roles of different amino acids and their transporters in the regulation of dendritic cells (Chen et al. 2025).

In CadB of E. coli (2.A.3.2.2), amino acid residues involved in both uptake and excretion, or solely in excretion, are located in the cytoplasmic loops and the cytoplasmic side of TMSs, whereas residues involved in uptake are located in the periplasmic loops and the TMSs (Soksawatmaekhin et al., 2006). A hydrophilic cavity is proposed to be formed by TMSs II, III, IV, VI, VII, X, XI, and XII (Soksawatmaekhin et al., 2006). Based on 3-d structures of APC superfamily members, Rudnick (2011) has proposed the pathway for transport and suggested a 'rocking bundle' mechanism of transport. The genome wide identification and characterization of the amino acid transporter (AAT) genes regulating seed protein content in chickpea (Cicer arietinum L.) has been published (Kalwan et al. 2023). Rigid bodies and relative movements of TMSs occur during distinct steps of the transport cycle (Licht et al. 2024). In all transporters with the LeuT fold, the bundle (first two TMSs of each repeat) rotates relative to the hash (third and fourth TMSs). Motions of the arms (fifth TMS) to close or open the intracellular and outer vestibules are common, as is a TMS1a swing, with notable variations in the opening-closing motions of the outer vestibule. These analyses suggest that LeuT-fold transporters layer distinct motions on a common bundle-hash rock and demonstrate that systematic analyses can provide new insights into large structural datasets (Licht et al. 2024). .Shaffer et al. (2009) have presented the crystal structure of apo-ApcT, a proton-coupled broad-specificity amino acid transporter, at 2.35 Å resolution. The structure contains 12 transmembrane helices, with the first 10 consisting of an inverted structural repeat of 5 transmembrane helices like LeuT (TC #2.A.22.4.2). The ApcT structure reveals an inward-facing, apo state and an amine moiety of Lys158 located in a position equivalent to the Na2 ion of LeuT. They proposed that Lys158 is central to proton-coupled transport and that the amine group serves the same functional role as the Na2 ion in LeuT, thus demonstrating common principles among proton- and sodium-coupled transporters. MCNN-AAPT provides accurate classification and functional predictions of amino acid and peptide secondary active transporters using protein language models and multi-window deep learning (Malik et al. 2024). SLC38A3 levels decreased, whereas SLC38A1, SLC7A6, and SLC1A5 levels increased in hepatocell carcinoma compared to normal hepatic cells, alterring glutamine uptake rates (Tambay et al. 2024).

The structure and function of the cadaverine-lysine antiporter, CadB (2.A.3.2.2), and the putrescine-ornithine antiporter, PotE (2.A.3.2.1), in E. coli have been evaluated using model structures based on the crystal structure of AdiC (2.A.3.2.5), an agmatine-arginine antiporter. The central cavity of CadB, containing the substrate binding site is wider than that of PotE, mirroring the different sizes of cadaverine and putrescine. The size of the central cavity of CadB and PotE is dependent on the angle of transmembrane helix 6 (TM6) against the periplasm. Tyr(73), Tyr(89), Tyr(90), Glu(204), Tyr(235), Asp(303), and Tyr(423) of CadB, and Cys(62), Trp(201), Glu(207), Trp(292), and Tyr(425) of PotE are strongly involved in the antiport activities. In addition, Trp(43), Tyr(57), Tyr(107), Tyr(366), and Tyr(368) of CadB are involved preferentially in cadaverine uptake at neutral pH, while only Tyr(90) of PotE is involved preferentially in putrescine uptake. The results indicated that the central cavity of CadB consists of TMs 2, 3, 6, 7, 8, and 10, and that of PotE consists of TMs 2, 3, 6, and 8. Several residues are necessary for recognition of cadaverine in the periplasm because the level of cadaverine is much lower than that of putrescine at neutral pH.

The roughly barrel-shaped AdiC subunit of imately 45 Å diameter consists of 12 transmembrane helices, TMS1 and TMS6 being interrupted by short non-helical stretches in the middle of their transmembrane spans (Fang et al., 2009).

Biochemical analysis of homologues places the amino and carboxy termini on the intracellular side of the membrane.

TM1–TM10 surround a large cavity exposed to the extracellular solution.

These ten helices comprise two inverted structural repeats.

TM1–TM5 of AdiC align well with TM6–TM10 turned 'upside down' around a pseudo-two-fold axis nearly parallel to the membrane plane. Thus, TMS1 pairs with TMS6, TMS2 with TMS7, and etc.. Helices TMS11 and TMS12, non-participants in this repeat, provide most of the 2,500 Å2 homodimeric interface. AdiC mirrors the common fold observed unexpectedly in four phylogenetically unrelated families of Na+-coupled solute transporters: BCCT (2.A.15), NCS1 (2.A.39), SSS (2.A.21) and NSS (2.A.22) (Fang et al., 2009).

Transport reactions catalyzed by APC family members include: Solute:proton symport - S (out) + nH+ (out) → S (in) + nH+ (in) Solute:solute antiport - S1 (out) + S2 (in) ⇌ S1 (in) + S2 (out)